Smith2013 - Regulation of Insulin Signalling by Oxidative Stress (BioModels BIOMD0000000474) (part 2 of 8)

Organism: Rattus
Publication: PMID 23705851
Annotated as: GO:1900407, GO:0008286, DOID:9351

Smith2013 - Regulation of Insulin Signalling by Oxidative Stress
The model describes insulin signalling (in rodent adipocytes), which includes in addition to the core pathway, the transcriptional feedback through the Forkhead box type O (FOXO) transcription factor and interaction with oxidative stress.
This model is described in the article:
Computational modelling of the regulation of Insulin signalling by oxidative stress.
Smith GR, Shanley DP.
BMC Syst Biol. 2013 May 24;7:41.
Abstract:
BACKGROUND: Existing models of insulin signalling focus on short term dynamics, rather than the longer term dynamics necessary to understand many physiologically relevant behaviours. We have developed a model of insulin signalling in rodent adipocytes that includes both transcriptional feedback through the Forkhead box type O (FOXO) transcription factor, and interaction with oxidative stress, in addition to the core pathway. In the model Reactive Oxygen Species are both generated endogenously and can be applied externally. They regulate signalling though inhibition of phosphatases and induction of the activity of Stress Activated Protein Kinases, which themselves modulate feedbacks to insulin signalling and FOXO.
RESULTS: Insulin and oxidative stress combined produce a lower degree of activation of insulin signalling than insulin alone. Fasting (nutrient withdrawal) and weak oxidative stress upregulate antioxidant defences while stronger oxidative stress leads to a short term activation of insulin signalling but if prolonged can have other effects including degradation of the insulin receptor substrate (IRS1) and FOXO. At high insulin the protective effect of moderate oxidative stress may disappear.
CONCLUSION: Our model is consistent with a wide range of experimental data, some of which is difficult to explain. Oxidative stress can have effects that are both up- and down-regulatory on insulin signalling. Our model therefore shows the complexity of the interaction between the two pathways and highlights the need for such integrated computational models to give insight into the dysregulation of insulin signalling along with more data at the individual level.A complete SBML model file can be downloaded from BIOMODELS (https://www.ebi.ac.uk/biomodels-main) with unique identifier MODEL1212210000.Other files and scripts are available as additional files with this journal article and can be downloaded from https://github.com/graham1034/Smith2012_insulin_signalling.

76. transport nucleus_Foxo1_Pa0_Pd0_Pe1_pUb1 to dnabound_Foxo1_Pa0_Pd0_Pe1_pUb1: nucleus_Foxo1_Pa0_Pd0_Pe1_pUb1 [nucleus] => dnabound_Foxo1_Pa0_Pd0_Pe1_pUb1 [dnabound]
   modifier: nucleus_Foxo1_Pa0_Pd0_Pe1_pUb1 [nucleus]
   rate = function_76(ktr, nucleus, nucleus_Foxo1_Pa0_Pd0_Pe1_pUb1)
   with ktr = 0.25
77. transport dnabound_Foxo1_Pa0_Pd0_Pe1_pUb1 to nucleus_Foxo1_Pa0_Pd0_Pe1_pUb1: dnabound_Foxo1_Pa0_Pd0_Pe1_pUb1 [dnabound] => nucleus_Foxo1_Pa0_Pd0_Pe1_pUb1 [nucleus]
   modifier: dnabound_Foxo1_Pa0_Pd0_Pe1_pUb1 [dnabound]
   rate = function_77(dnabound, dnabound_Foxo1_Pa0_Pd0_Pe1_pUb1, ktr)
   with ktr = 0.125
78. transport cytoplasm_Foxo1_Pa0_Pd1_Pe0_pUb0 to nucleus_Foxo1_Pa0_Pd1_Pe0_pUb0: cytoplasm_Foxo1_Pa0_Pd1_Pe0_pUb0 [cytoplasm] => nucleus_Foxo1_Pa0_Pd1_Pe0_pUb0 [nucleus]
   modifier: cytoplasm_Foxo1_Pa0_Pd1_Pe0_pUb0 [cytoplasm]
   rate = function_78(cytoplasm, cytoplasm_Foxo1_Pa0_Pd1_Pe0_pUb0, ktr)
   with ktr = 0.0909091
79. transport nucleus_Foxo1_Pa0_Pd1_Pe0_pUb0 to cytoplasm_Foxo1_Pa0_Pd1_Pe0_pUb0: nucleus_Foxo1_Pa0_Pd1_Pe0_pUb0 [nucleus] => cytoplasm_Foxo1_Pa0_Pd1_Pe0_pUb0 [cytoplasm]
   modifier: nucleus_Foxo1_Pa0_Pd1_Pe0_pUb0 [nucleus]
   rate = function_79(ktr, nucleus, nucleus_Foxo1_Pa0_Pd1_Pe0_pUb0)
   with ktr = 0.55
80. transport nucleus_Foxo1_Pa0_Pd1_Pe0_pUb0 to dnabound_Foxo1_Pa0_Pd1_Pe0_pUb0: nucleus_Foxo1_Pa0_Pd1_Pe0_pUb0 [nucleus] => dnabound_Foxo1_Pa0_Pd1_Pe0_pUb0 [dnabound]
   modifier: nucleus_Foxo1_Pa0_Pd1_Pe0_pUb0 [nucleus]
   rate = function_80(ktr, nucleus, nucleus_Foxo1_Pa0_Pd1_Pe0_pUb0)
   with ktr = 0.25
81. transport dnabound_Foxo1_Pa0_Pd1_Pe0_pUb0 to nucleus_Foxo1_Pa0_Pd1_Pe0_pUb0: dnabound_Foxo1_Pa0_Pd1_Pe0_pUb0 [dnabound] => nucleus_Foxo1_Pa0_Pd1_Pe0_pUb0 [nucleus]
   modifier: dnabound_Foxo1_Pa0_Pd1_Pe0_pUb0 [dnabound]
   rate = function_81(dnabound, dnabound_Foxo1_Pa0_Pd1_Pe0_pUb0, ktr)
   with ktr = 0.125
82. transport cytoplasm_Foxo1_Pa0_Pd1_Pe0_pUb1 to nucleus_Foxo1_Pa0_Pd1_Pe0_pUb1: cytoplasm_Foxo1_Pa0_Pd1_Pe0_pUb1 [cytoplasm] => nucleus_Foxo1_Pa0_Pd1_Pe0_pUb1 [nucleus]
   modifier: cytoplasm_Foxo1_Pa0_Pd1_Pe0_pUb1 [cytoplasm]
   rate = function_82(cytoplasm, cytoplasm_Foxo1_Pa0_Pd1_Pe0_pUb1, ktr)
   with ktr = 0.0909091
83. transport nucleus_Foxo1_Pa0_Pd1_Pe0_pUb1 to cytoplasm_Foxo1_Pa0_Pd1_Pe0_pUb1: nucleus_Foxo1_Pa0_Pd1_Pe0_pUb1 [nucleus] => cytoplasm_Foxo1_Pa0_Pd1_Pe0_pUb1 [cytoplasm]
   modifier: nucleus_Foxo1_Pa0_Pd1_Pe0_pUb1 [nucleus]
   rate = function_83(ktr, nucleus, nucleus_Foxo1_Pa0_Pd1_Pe0_pUb1)
   with ktr = 0.55
84. transport nucleus_Foxo1_Pa0_Pd1_Pe0_pUb1 to dnabound_Foxo1_Pa0_Pd1_Pe0_pUb1: nucleus_Foxo1_Pa0_Pd1_Pe0_pUb1 [nucleus] => dnabound_Foxo1_Pa0_Pd1_Pe0_pUb1 [dnabound]
   modifier: nucleus_Foxo1_Pa0_Pd1_Pe0_pUb1 [nucleus]
   rate = function_84(ktr, nucleus, nucleus_Foxo1_Pa0_Pd1_Pe0_pUb1)
   with ktr = 0.25
85. transport dnabound_Foxo1_Pa0_Pd1_Pe0_pUb1 to nucleus_Foxo1_Pa0_Pd1_Pe0_pUb1: dnabound_Foxo1_Pa0_Pd1_Pe0_pUb1 [dnabound] => nucleus_Foxo1_Pa0_Pd1_Pe0_pUb1 [nucleus]
   modifier: dnabound_Foxo1_Pa0_Pd1_Pe0_pUb1 [dnabound]
   rate = function_85(dnabound, dnabound_Foxo1_Pa0_Pd1_Pe0_pUb1, ktr)
   with ktr = 0.125
86. transport cytoplasm_Foxo1_Pa0_Pd1_Pe1_pUb0 to nucleus_Foxo1_Pa0_Pd1_Pe1_pUb0: cytoplasm_Foxo1_Pa0_Pd1_Pe1_pUb0 [cytoplasm] => nucleus_Foxo1_Pa0_Pd1_Pe1_pUb0 [nucleus]
   modifier: cytoplasm_Foxo1_Pa0_Pd1_Pe1_pUb0 [cytoplasm]
   rate = function_86(cytoplasm, cytoplasm_Foxo1_Pa0_Pd1_Pe1_pUb0, ktr)
   with ktr = 0.909091
87. transport nucleus_Foxo1_Pa0_Pd1_Pe1_pUb0 to cytoplasm_Foxo1_Pa0_Pd1_Pe1_pUb0: nucleus_Foxo1_Pa0_Pd1_Pe1_pUb0 [nucleus] => cytoplasm_Foxo1_Pa0_Pd1_Pe1_pUb0 [cytoplasm]
   modifier: nucleus_Foxo1_Pa0_Pd1_Pe1_pUb0 [nucleus]
   rate = function_87(ktr, nucleus, nucleus_Foxo1_Pa0_Pd1_Pe1_pUb0)
   with ktr = 0.055
88. transport nucleus_Foxo1_Pa0_Pd1_Pe1_pUb0 to dnabound_Foxo1_Pa0_Pd1_Pe1_pUb0: nucleus_Foxo1_Pa0_Pd1_Pe1_pUb0 [nucleus] => dnabound_Foxo1_Pa0_Pd1_Pe1_pUb0 [dnabound]
   modifier: nucleus_Foxo1_Pa0_Pd1_Pe1_pUb0 [nucleus]
   rate = function_88(ktr, nucleus, nucleus_Foxo1_Pa0_Pd1_Pe1_pUb0)
   with ktr = 0.25
89. transport dnabound_Foxo1_Pa0_Pd1_Pe1_pUb0 to nucleus_Foxo1_Pa0_Pd1_Pe1_pUb0: dnabound_Foxo1_Pa0_Pd1_Pe1_pUb0 [dnabound] => nucleus_Foxo1_Pa0_Pd1_Pe1_pUb0 [nucleus]
   modifier: dnabound_Foxo1_Pa0_Pd1_Pe1_pUb0 [dnabound]
   rate = function_89(dnabound, dnabound_Foxo1_Pa0_Pd1_Pe1_pUb0, ktr)
   with ktr = 0.125
90. transport cytoplasm_Foxo1_Pa0_Pd1_Pe1_pUb1 to nucleus_Foxo1_Pa0_Pd1_Pe1_pUb1: cytoplasm_Foxo1_Pa0_Pd1_Pe1_pUb1 [cytoplasm] => nucleus_Foxo1_Pa0_Pd1_Pe1_pUb1 [nucleus]
   modifier: cytoplasm_Foxo1_Pa0_Pd1_Pe1_pUb1 [cytoplasm]
   rate = function_90(cytoplasm, cytoplasm_Foxo1_Pa0_Pd1_Pe1_pUb1, ktr)
   with ktr = 0.909091
91. transport nucleus_Foxo1_Pa0_Pd1_Pe1_pUb1 to cytoplasm_Foxo1_Pa0_Pd1_Pe1_pUb1: nucleus_Foxo1_Pa0_Pd1_Pe1_pUb1 [nucleus] => cytoplasm_Foxo1_Pa0_Pd1_Pe1_pUb1 [cytoplasm]
   modifier: nucleus_Foxo1_Pa0_Pd1_Pe1_pUb1 [nucleus]
   rate = function_91(ktr, nucleus, nucleus_Foxo1_Pa0_Pd1_Pe1_pUb1)
   with ktr = 0.055
92. transport nucleus_Foxo1_Pa0_Pd1_Pe1_pUb1 to dnabound_Foxo1_Pa0_Pd1_Pe1_pUb1: nucleus_Foxo1_Pa0_Pd1_Pe1_pUb1 [nucleus] => dnabound_Foxo1_Pa0_Pd1_Pe1_pUb1 [dnabound]
   modifier: nucleus_Foxo1_Pa0_Pd1_Pe1_pUb1 [nucleus]
   rate = function_92(ktr, nucleus, nucleus_Foxo1_Pa0_Pd1_Pe1_pUb1)
   with ktr = 0.25
93. transport dnabound_Foxo1_Pa0_Pd1_Pe1_pUb1 to nucleus_Foxo1_Pa0_Pd1_Pe1_pUb1: dnabound_Foxo1_Pa0_Pd1_Pe1_pUb1 [dnabound] => nucleus_Foxo1_Pa0_Pd1_Pe1_pUb1 [nucleus]
   modifier: dnabound_Foxo1_Pa0_Pd1_Pe1_pUb1 [dnabound]
   rate = function_93(dnabound, dnabound_Foxo1_Pa0_Pd1_Pe1_pUb1, ktr)
   with ktr = 0.125
94. transport cytoplasm_Foxo1_Pa1_Pd0_Pe0_pUb0 to nucleus_Foxo1_Pa1_Pd0_Pe0_pUb0: cytoplasm_Foxo1_Pa1_Pd0_Pe0_pUb0 [cytoplasm] => nucleus_Foxo1_Pa1_Pd0_Pe0_pUb0 [nucleus]
   modifier: cytoplasm_Foxo1_Pa1_Pd0_Pe0_pUb0 [cytoplasm]
   rate = function_94(cytoplasm, cytoplasm_Foxo1_Pa1_Pd0_Pe0_pUb0, ktr)
   with ktr = 0.0181818
95. transport nucleus_Foxo1_Pa1_Pd0_Pe0_pUb0 to cytoplasm_Foxo1_Pa1_Pd0_Pe0_pUb0: nucleus_Foxo1_Pa1_Pd0_Pe0_pUb0 [nucleus] => cytoplasm_Foxo1_Pa1_Pd0_Pe0_pUb0 [cytoplasm]
   modifier: nucleus_Foxo1_Pa1_Pd0_Pe0_pUb0 [nucleus]
   rate = function_95(ktr, nucleus, nucleus_Foxo1_Pa1_Pd0_Pe0_pUb0)
   with ktr = 0.55
96. transport nucleus_Foxo1_Pa1_Pd0_Pe0_pUb0 to dnabound_Foxo1_Pa1_Pd0_Pe0_pUb0: nucleus_Foxo1_Pa1_Pd0_Pe0_pUb0 [nucleus] => dnabound_Foxo1_Pa1_Pd0_Pe0_pUb0 [dnabound]
   modifier: nucleus_Foxo1_Pa1_Pd0_Pe0_pUb0 [nucleus]
   rate = function_96(ktr, nucleus, nucleus_Foxo1_Pa1_Pd0_Pe0_pUb0)
   with ktr = 0.125
97. transport dnabound_Foxo1_Pa1_Pd0_Pe0_pUb0 to nucleus_Foxo1_Pa1_Pd0_Pe0_pUb0: dnabound_Foxo1_Pa1_Pd0_Pe0_pUb0 [dnabound] => nucleus_Foxo1_Pa1_Pd0_Pe0_pUb0 [nucleus]
   modifier: dnabound_Foxo1_Pa1_Pd0_Pe0_pUb0 [dnabound]
   rate = function_97(dnabound, dnabound_Foxo1_Pa1_Pd0_Pe0_pUb0, ktr)
   with ktr = 0.125
98. transport cytoplasm_Foxo1_Pa1_Pd0_Pe0_pUb1 to nucleus_Foxo1_Pa1_Pd0_Pe0_pUb1: cytoplasm_Foxo1_Pa1_Pd0_Pe0_pUb1 [cytoplasm] => nucleus_Foxo1_Pa1_Pd0_Pe0_pUb1 [nucleus]
   modifier: cytoplasm_Foxo1_Pa1_Pd0_Pe0_pUb1 [cytoplasm]
   rate = function_98(cytoplasm, cytoplasm_Foxo1_Pa1_Pd0_Pe0_pUb1, ktr)
   with ktr = 0.0181818
99. transport nucleus_Foxo1_Pa1_Pd0_Pe0_pUb1 to cytoplasm_Foxo1_Pa1_Pd0_Pe0_pUb1: nucleus_Foxo1_Pa1_Pd0_Pe0_pUb1 [nucleus] => cytoplasm_Foxo1_Pa1_Pd0_Pe0_pUb1 [cytoplasm]
   modifier: nucleus_Foxo1_Pa1_Pd0_Pe0_pUb1 [nucleus]
   rate = function_99(ktr, nucleus, nucleus_Foxo1_Pa1_Pd0_Pe0_pUb1)
   with ktr = 0.55
100. transport nucleus_Foxo1_Pa1_Pd0_Pe0_pUb1 to dnabound_Foxo1_Pa1_Pd0_Pe0_pUb1: nucleus_Foxo1_Pa1_Pd0_Pe0_pUb1 [nucleus] => dnabound_Foxo1_Pa1_Pd0_Pe0_pUb1 [dnabound]
   modifier: nucleus_Foxo1_Pa1_Pd0_Pe0_pUb1 [nucleus]
   rate = function_100(ktr, nucleus, nucleus_Foxo1_Pa1_Pd0_Pe0_pUb1)
   with ktr = 0.125
101. transport dnabound_Foxo1_Pa1_Pd0_Pe0_pUb1 to nucleus_Foxo1_Pa1_Pd0_Pe0_pUb1: dnabound_Foxo1_Pa1_Pd0_Pe0_pUb1 [dnabound] => nucleus_Foxo1_Pa1_Pd0_Pe0_pUb1 [nucleus]
   modifier: dnabound_Foxo1_Pa1_Pd0_Pe0_pUb1 [dnabound]
   rate = function_101(dnabound, dnabound_Foxo1_Pa1_Pd0_Pe0_pUb1, ktr)
   with ktr = 0.125
102. transport cytoplasm_Foxo1_Pa1_Pd0_Pe1_pUb0 to nucleus_Foxo1_Pa1_Pd0_Pe1_pUb0: cytoplasm_Foxo1_Pa1_Pd0_Pe1_pUb0 [cytoplasm] => nucleus_Foxo1_Pa1_Pd0_Pe1_pUb0 [nucleus]
   modifier: cytoplasm_Foxo1_Pa1_Pd0_Pe1_pUb0 [cytoplasm]
   rate = function_102(cytoplasm, cytoplasm_Foxo1_Pa1_Pd0_Pe1_pUb0, ktr)
   with ktr = 0.181818
103. transport nucleus_Foxo1_Pa1_Pd0_Pe1_pUb0 to cytoplasm_Foxo1_Pa1_Pd0_Pe1_pUb0: nucleus_Foxo1_Pa1_Pd0_Pe1_pUb0 [nucleus] => cytoplasm_Foxo1_Pa1_Pd0_Pe1_pUb0 [cytoplasm]
   modifier: nucleus_Foxo1_Pa1_Pd0_Pe1_pUb0 [nucleus]
   rate = function_103(ktr, nucleus, nucleus_Foxo1_Pa1_Pd0_Pe1_pUb0)
   with ktr = 0.055
104. transport nucleus_Foxo1_Pa1_Pd0_Pe1_pUb0 to dnabound_Foxo1_Pa1_Pd0_Pe1_pUb0: nucleus_Foxo1_Pa1_Pd0_Pe1_pUb0 [nucleus] => dnabound_Foxo1_Pa1_Pd0_Pe1_pUb0 [dnabound]
   modifier: nucleus_Foxo1_Pa1_Pd0_Pe1_pUb0 [nucleus]
   rate = function_104(ktr, nucleus, nucleus_Foxo1_Pa1_Pd0_Pe1_pUb0)
   with ktr = 0.125
105. transport dnabound_Foxo1_Pa1_Pd0_Pe1_pUb0 to nucleus_Foxo1_Pa1_Pd0_Pe1_pUb0: dnabound_Foxo1_Pa1_Pd0_Pe1_pUb0 [dnabound] => nucleus_Foxo1_Pa1_Pd0_Pe1_pUb0 [nucleus]
   modifier: dnabound_Foxo1_Pa1_Pd0_Pe1_pUb0 [dnabound]
   rate = function_105(dnabound, dnabound_Foxo1_Pa1_Pd0_Pe1_pUb0, ktr)
   with ktr = 0.125
106. transport cytoplasm_Foxo1_Pa1_Pd0_Pe1_pUb1 to nucleus_Foxo1_Pa1_Pd0_Pe1_pUb1: cytoplasm_Foxo1_Pa1_Pd0_Pe1_pUb1 [cytoplasm] => nucleus_Foxo1_Pa1_Pd0_Pe1_pUb1 [nucleus]
   modifier: cytoplasm_Foxo1_Pa1_Pd0_Pe1_pUb1 [cytoplasm]
   rate = function_106(cytoplasm, cytoplasm_Foxo1_Pa1_Pd0_Pe1_pUb1, ktr)
   with ktr = 0.181818
107. transport nucleus_Foxo1_Pa1_Pd0_Pe1_pUb1 to cytoplasm_Foxo1_Pa1_Pd0_Pe1_pUb1: nucleus_Foxo1_Pa1_Pd0_Pe1_pUb1 [nucleus] => cytoplasm_Foxo1_Pa1_Pd0_Pe1_pUb1 [cytoplasm]
   modifier: nucleus_Foxo1_Pa1_Pd0_Pe1_pUb1 [nucleus]
   rate = function_107(ktr, nucleus, nucleus_Foxo1_Pa1_Pd0_Pe1_pUb1)
   with ktr = 0.055
108. transport nucleus_Foxo1_Pa1_Pd0_Pe1_pUb1 to dnabound_Foxo1_Pa1_Pd0_Pe1_pUb1: nucleus_Foxo1_Pa1_Pd0_Pe1_pUb1 [nucleus] => dnabound_Foxo1_Pa1_Pd0_Pe1_pUb1 [dnabound]
   modifier: nucleus_Foxo1_Pa1_Pd0_Pe1_pUb1 [nucleus]
   rate = function_108(ktr, nucleus, nucleus_Foxo1_Pa1_Pd0_Pe1_pUb1)
   with ktr = 0.125
109. transport dnabound_Foxo1_Pa1_Pd0_Pe1_pUb1 to nucleus_Foxo1_Pa1_Pd0_Pe1_pUb1: dnabound_Foxo1_Pa1_Pd0_Pe1_pUb1 [dnabound] => nucleus_Foxo1_Pa1_Pd0_Pe1_pUb1 [nucleus]
   modifier: dnabound_Foxo1_Pa1_Pd0_Pe1_pUb1 [dnabound]
   rate = function_109(dnabound, dnabound_Foxo1_Pa1_Pd0_Pe1_pUb1, ktr)
   with ktr = 0.125
110. transport cytoplasm_Foxo1_Pa1_Pd1_Pe0_pUb0 to nucleus_Foxo1_Pa1_Pd1_Pe0_pUb0: cytoplasm_Foxo1_Pa1_Pd1_Pe0_pUb0 [cytoplasm] => nucleus_Foxo1_Pa1_Pd1_Pe0_pUb0 [nucleus]
   modifier: cytoplasm_Foxo1_Pa1_Pd1_Pe0_pUb0 [cytoplasm]
   rate = function_110(cytoplasm, cytoplasm_Foxo1_Pa1_Pd1_Pe0_pUb0, ktr)
   with ktr = 0.00909091
111. transport nucleus_Foxo1_Pa1_Pd1_Pe0_pUb0 to cytoplasm_Foxo1_Pa1_Pd1_Pe0_pUb0: nucleus_Foxo1_Pa1_Pd1_Pe0_pUb0 [nucleus] => cytoplasm_Foxo1_Pa1_Pd1_Pe0_pUb0 [cytoplasm]
   modifier: nucleus_Foxo1_Pa1_Pd1_Pe0_pUb0 [nucleus]
   rate = function_111(ktr, nucleus, nucleus_Foxo1_Pa1_Pd1_Pe0_pUb0)
   with ktr = 5.5
112. transport nucleus_Foxo1_Pa1_Pd1_Pe0_pUb0 to dnabound_Foxo1_Pa1_Pd1_Pe0_pUb0: nucleus_Foxo1_Pa1_Pd1_Pe0_pUb0 [nucleus] => dnabound_Foxo1_Pa1_Pd1_Pe0_pUb0 [dnabound]
   modifier: nucleus_Foxo1_Pa1_Pd1_Pe0_pUb0 [nucleus]
   rate = function_112(ktr, nucleus, nucleus_Foxo1_Pa1_Pd1_Pe0_pUb0)
   with ktr = 0.125
113. transport dnabound_Foxo1_Pa1_Pd1_Pe0_pUb0 to nucleus_Foxo1_Pa1_Pd1_Pe0_pUb0: dnabound_Foxo1_Pa1_Pd1_Pe0_pUb0 [dnabound] => nucleus_Foxo1_Pa1_Pd1_Pe0_pUb0 [nucleus]
   modifier: dnabound_Foxo1_Pa1_Pd1_Pe0_pUb0 [dnabound]
   rate = function_113(dnabound, dnabound_Foxo1_Pa1_Pd1_Pe0_pUb0, ktr)
   with ktr = 0.125
114. transport cytoplasm_Foxo1_Pa1_Pd1_Pe0_pUb1 to nucleus_Foxo1_Pa1_Pd1_Pe0_pUb1: cytoplasm_Foxo1_Pa1_Pd1_Pe0_pUb1 [cytoplasm] => nucleus_Foxo1_Pa1_Pd1_Pe0_pUb1 [nucleus]
   modifier: cytoplasm_Foxo1_Pa1_Pd1_Pe0_pUb1 [cytoplasm]
   rate = function_114(cytoplasm, cytoplasm_Foxo1_Pa1_Pd1_Pe0_pUb1, ktr)
   with ktr = 0.00909091
115. transport nucleus_Foxo1_Pa1_Pd1_Pe0_pUb1 to cytoplasm_Foxo1_Pa1_Pd1_Pe0_pUb1: nucleus_Foxo1_Pa1_Pd1_Pe0_pUb1 [nucleus] => cytoplasm_Foxo1_Pa1_Pd1_Pe0_pUb1 [cytoplasm]
   modifier: nucleus_Foxo1_Pa1_Pd1_Pe0_pUb1 [nucleus]
   rate = function_115(ktr, nucleus, nucleus_Foxo1_Pa1_Pd1_Pe0_pUb1)
   with ktr = 5.5
116. transport nucleus_Foxo1_Pa1_Pd1_Pe0_pUb1 to dnabound_Foxo1_Pa1_Pd1_Pe0_pUb1: nucleus_Foxo1_Pa1_Pd1_Pe0_pUb1 [nucleus] => dnabound_Foxo1_Pa1_Pd1_Pe0_pUb1 [dnabound]
   modifier: nucleus_Foxo1_Pa1_Pd1_Pe0_pUb1 [nucleus]
   rate = function_116(ktr, nucleus, nucleus_Foxo1_Pa1_Pd1_Pe0_pUb1)
   with ktr = 0.125
117. transport dnabound_Foxo1_Pa1_Pd1_Pe0_pUb1 to nucleus_Foxo1_Pa1_Pd1_Pe0_pUb1: dnabound_Foxo1_Pa1_Pd1_Pe0_pUb1 [dnabound] => nucleus_Foxo1_Pa1_Pd1_Pe0_pUb1 [nucleus]
   modifier: dnabound_Foxo1_Pa1_Pd1_Pe0_pUb1 [dnabound]
   rate = function_117(dnabound, dnabound_Foxo1_Pa1_Pd1_Pe0_pUb1, ktr)
   with ktr = 0.125
118. transport cytoplasm_Foxo1_Pa1_Pd1_Pe1_pUb0 to nucleus_Foxo1_Pa1_Pd1_Pe1_pUb0: cytoplasm_Foxo1_Pa1_Pd1_Pe1_pUb0 [cytoplasm] => nucleus_Foxo1_Pa1_Pd1_Pe1_pUb0 [nucleus]
   modifier: cytoplasm_Foxo1_Pa1_Pd1_Pe1_pUb0 [cytoplasm]
   rate = function_118(cytoplasm, cytoplasm_Foxo1_Pa1_Pd1_Pe1_pUb0, ktr)
   with ktr = 0.0909091
119. transport nucleus_Foxo1_Pa1_Pd1_Pe1_pUb0 to cytoplasm_Foxo1_Pa1_Pd1_Pe1_pUb0: nucleus_Foxo1_Pa1_Pd1_Pe1_pUb0 [nucleus] => cytoplasm_Foxo1_Pa1_Pd1_Pe1_pUb0 [cytoplasm]
   modifier: nucleus_Foxo1_Pa1_Pd1_Pe1_pUb0 [nucleus]
   rate = function_119(ktr, nucleus, nucleus_Foxo1_Pa1_Pd1_Pe1_pUb0)
   with ktr = 0.55
120. transport nucleus_Foxo1_Pa1_Pd1_Pe1_pUb0 to dnabound_Foxo1_Pa1_Pd1_Pe1_pUb0: nucleus_Foxo1_Pa1_Pd1_Pe1_pUb0 [nucleus] => dnabound_Foxo1_Pa1_Pd1_Pe1_pUb0 [dnabound]
   modifier: nucleus_Foxo1_Pa1_Pd1_Pe1_pUb0 [nucleus]
   rate = function_120(ktr, nucleus, nucleus_Foxo1_Pa1_Pd1_Pe1_pUb0)
   with ktr = 0.125
121. transport dnabound_Foxo1_Pa1_Pd1_Pe1_pUb0 to nucleus_Foxo1_Pa1_Pd1_Pe1_pUb0: dnabound_Foxo1_Pa1_Pd1_Pe1_pUb0 [dnabound] => nucleus_Foxo1_Pa1_Pd1_Pe1_pUb0 [nucleus]
   modifier: dnabound_Foxo1_Pa1_Pd1_Pe1_pUb0 [dnabound]
   rate = function_121(dnabound, dnabound_Foxo1_Pa1_Pd1_Pe1_pUb0, ktr)
   with ktr = 0.125
122. transport cytoplasm_Foxo1_Pa1_Pd1_Pe1_pUb1 to nucleus_Foxo1_Pa1_Pd1_Pe1_pUb1: cytoplasm_Foxo1_Pa1_Pd1_Pe1_pUb1 [cytoplasm] => nucleus_Foxo1_Pa1_Pd1_Pe1_pUb1 [nucleus]
   modifier: cytoplasm_Foxo1_Pa1_Pd1_Pe1_pUb1 [cytoplasm]
   rate = function_122(cytoplasm, cytoplasm_Foxo1_Pa1_Pd1_Pe1_pUb1, ktr)
   with ktr = 0.0909091
123. transport nucleus_Foxo1_Pa1_Pd1_Pe1_pUb1 to cytoplasm_Foxo1_Pa1_Pd1_Pe1_pUb1: nucleus_Foxo1_Pa1_Pd1_Pe1_pUb1 [nucleus] => cytoplasm_Foxo1_Pa1_Pd1_Pe1_pUb1 [cytoplasm]
   modifier: nucleus_Foxo1_Pa1_Pd1_Pe1_pUb1 [nucleus]
   rate = function_123(ktr, nucleus, nucleus_Foxo1_Pa1_Pd1_Pe1_pUb1)
   with ktr = 0.55
124. transport nucleus_Foxo1_Pa1_Pd1_Pe1_pUb1 to dnabound_Foxo1_Pa1_Pd1_Pe1_pUb1: nucleus_Foxo1_Pa1_Pd1_Pe1_pUb1 [nucleus] => dnabound_Foxo1_Pa1_Pd1_Pe1_pUb1 [dnabound]
   modifier: nucleus_Foxo1_Pa1_Pd1_Pe1_pUb1 [nucleus]
   rate = function_124(ktr, nucleus, nucleus_Foxo1_Pa1_Pd1_Pe1_pUb1)
   with ktr = 0.125
125. transport dnabound_Foxo1_Pa1_Pd1_Pe1_pUb1 to nucleus_Foxo1_Pa1_Pd1_Pe1_pUb1: dnabound_Foxo1_Pa1_Pd1_Pe1_pUb1 [dnabound] => nucleus_Foxo1_Pa1_Pd1_Pe1_pUb1 [nucleus]
   modifier: dnabound_Foxo1_Pa1_Pd1_Pe1_pUb1 [dnabound]
   rate = function_125(dnabound, dnabound_Foxo1_Pa1_Pd1_Pe1_pUb1, ktr)
   with ktr = 0.125
126. conversion of cytoplasm_Foxo1_Pa0_Pd0_Pe0_pUb0 to cytoplasm_Foxo1_Pa1_Pd0_Pe0_pUb0 by Akt_P2: cytoplasm_Foxo1_Pa0_Pd0_Pe0_pUb0 [cytoplasm] => cytoplasm_Foxo1_Pa1_Pd0_Pe0_pUb0 [cytoplasm]
   modifiers: Akt_P2 [cytoplasm] (raises the rate), cytoplasm_Foxo1_Pa0_Pd0_Pe0_pUb0 [cytoplasm]
   rate = cytoplasm * function_126(Akt_P2, cytoplasm, cytoplasm_Foxo1_Pa0_Pd0_Pe0_pUb0, kkin)
   with kkin = 0.0003
127. conversion of nucleus_Foxo1_Pa0_Pd0_Pe0_pUb0 to nucleus_Foxo1_Pa1_Pd0_Pe0_pUb0 by Akt_P2: nucleus_Foxo1_Pa0_Pd0_Pe0_pUb0 [nucleus] => nucleus_Foxo1_Pa1_Pd0_Pe0_pUb0 [nucleus]
   modifiers: Akt_P2 [cytoplasm] (raises the rate), nucleus_Foxo1_Pa0_Pd0_Pe0_pUb0 [nucleus]
   rate = nucleus * function_127(Akt_P2, cytoplasm, kkin, nucleus, nucleus_Foxo1_Pa0_Pd0_Pe0_pUb0)
   with kkin = 0.0003
128. conversion of dnabound_Foxo1_Pa0_Pd0_Pe0_pUb0 to dnabound_Foxo1_Pa1_Pd0_Pe0_pUb0 by Akt_P2: dnabound_Foxo1_Pa0_Pd0_Pe0_pUb0 [dnabound] => dnabound_Foxo1_Pa1_Pd0_Pe0_pUb0 [dnabound]
   modifiers: Akt_P2 [cytoplasm] (raises the rate), dnabound_Foxo1_Pa0_Pd0_Pe0_pUb0 [dnabound]
   rate = dnabound * function_128(Akt_P2, cytoplasm, dnabound, dnabound_Foxo1_Pa0_Pd0_Pe0_pUb0, kkin)
   with kkin = 0.0003
129. conversion of cytoplasm_Foxo1_Pa0_Pd0_Pe0_pUb1 to cytoplasm_Foxo1_Pa1_Pd0_Pe0_pUb1 by Akt_P2: cytoplasm_Foxo1_Pa0_Pd0_Pe0_pUb1 [cytoplasm] => cytoplasm_Foxo1_Pa1_Pd0_Pe0_pUb1 [cytoplasm]
   modifiers: Akt_P2 [cytoplasm] (raises the rate), cytoplasm_Foxo1_Pa0_Pd0_Pe0_pUb1 [cytoplasm]
   rate = cytoplasm * function_129(Akt_P2, cytoplasm, cytoplasm_Foxo1_Pa0_Pd0_Pe0_pUb1, kkin)
   with kkin = 0.0003
130. conversion of nucleus_Foxo1_Pa0_Pd0_Pe0_pUb1 to nucleus_Foxo1_Pa1_Pd0_Pe0_pUb1 by Akt_P2: nucleus_Foxo1_Pa0_Pd0_Pe0_pUb1 [nucleus] => nucleus_Foxo1_Pa1_Pd0_Pe0_pUb1 [nucleus]
   modifiers: Akt_P2 [cytoplasm] (raises the rate), nucleus_Foxo1_Pa0_Pd0_Pe0_pUb1 [nucleus]
   rate = nucleus * function_130(Akt_P2, cytoplasm, kkin, nucleus, nucleus_Foxo1_Pa0_Pd0_Pe0_pUb1)
   with kkin = 0.0003
131. conversion of dnabound_Foxo1_Pa0_Pd0_Pe0_pUb1 to dnabound_Foxo1_Pa1_Pd0_Pe0_pUb1 by Akt_P2: dnabound_Foxo1_Pa0_Pd0_Pe0_pUb1 [dnabound] => dnabound_Foxo1_Pa1_Pd0_Pe0_pUb1 [dnabound]
   modifiers: Akt_P2 [cytoplasm] (raises the rate), dnabound_Foxo1_Pa0_Pd0_Pe0_pUb1 [dnabound]
   rate = dnabound * function_131(Akt_P2, cytoplasm, dnabound, dnabound_Foxo1_Pa0_Pd0_Pe0_pUb1, kkin)
   with kkin = 0.0003
132. conversion of cytoplasm_Foxo1_Pa0_Pd0_Pe1_pUb0 to cytoplasm_Foxo1_Pa1_Pd0_Pe1_pUb0 by Akt_P2: cytoplasm_Foxo1_Pa0_Pd0_Pe1_pUb0 [cytoplasm] => cytoplasm_Foxo1_Pa1_Pd0_Pe1_pUb0 [cytoplasm]
   modifiers: Akt_P2 [cytoplasm] (raises the rate), cytoplasm_Foxo1_Pa0_Pd0_Pe1_pUb0 [cytoplasm]
   rate = cytoplasm * function_132(Akt_P2, cytoplasm, cytoplasm_Foxo1_Pa0_Pd0_Pe1_pUb0, kkin)
   with kkin = 0.0003
133. conversion of nucleus_Foxo1_Pa0_Pd0_Pe1_pUb0 to nucleus_Foxo1_Pa1_Pd0_Pe1_pUb0 by Akt_P2: nucleus_Foxo1_Pa0_Pd0_Pe1_pUb0 [nucleus] => nucleus_Foxo1_Pa1_Pd0_Pe1_pUb0 [nucleus]
   modifiers: Akt_P2 [cytoplasm] (raises the rate), nucleus_Foxo1_Pa0_Pd0_Pe1_pUb0 [nucleus]
   rate = nucleus * function_133(Akt_P2, cytoplasm, kkin, nucleus, nucleus_Foxo1_Pa0_Pd0_Pe1_pUb0)
   with kkin = 0.0003
134. conversion of dnabound_Foxo1_Pa0_Pd0_Pe1_pUb0 to dnabound_Foxo1_Pa1_Pd0_Pe1_pUb0 by Akt_P2: dnabound_Foxo1_Pa0_Pd0_Pe1_pUb0 [dnabound] => dnabound_Foxo1_Pa1_Pd0_Pe1_pUb0 [dnabound]
   modifiers: Akt_P2 [cytoplasm] (raises the rate), dnabound_Foxo1_Pa0_Pd0_Pe1_pUb0 [dnabound]
   rate = dnabound * function_134(Akt_P2, cytoplasm, dnabound, dnabound_Foxo1_Pa0_Pd0_Pe1_pUb0, kkin)
   with kkin = 0.0003
135. conversion of cytoplasm_Foxo1_Pa0_Pd0_Pe1_pUb1 to cytoplasm_Foxo1_Pa1_Pd0_Pe1_pUb1 by Akt_P2: cytoplasm_Foxo1_Pa0_Pd0_Pe1_pUb1 [cytoplasm] => cytoplasm_Foxo1_Pa1_Pd0_Pe1_pUb1 [cytoplasm]
   modifiers: Akt_P2 [cytoplasm] (raises the rate), cytoplasm_Foxo1_Pa0_Pd0_Pe1_pUb1 [cytoplasm]
   rate = cytoplasm * function_135(Akt_P2, cytoplasm, cytoplasm_Foxo1_Pa0_Pd0_Pe1_pUb1, kkin)
   with kkin = 0.0003
136. conversion of nucleus_Foxo1_Pa0_Pd0_Pe1_pUb1 to nucleus_Foxo1_Pa1_Pd0_Pe1_pUb1 by Akt_P2: nucleus_Foxo1_Pa0_Pd0_Pe1_pUb1 [nucleus] => nucleus_Foxo1_Pa1_Pd0_Pe1_pUb1 [nucleus]
   modifiers: Akt_P2 [cytoplasm] (raises the rate), nucleus_Foxo1_Pa0_Pd0_Pe1_pUb1 [nucleus]
   rate = nucleus * function_136(Akt_P2, cytoplasm, kkin, nucleus, nucleus_Foxo1_Pa0_Pd0_Pe1_pUb1)
   with kkin = 0.0003
137. conversion of dnabound_Foxo1_Pa0_Pd0_Pe1_pUb1 to dnabound_Foxo1_Pa1_Pd0_Pe1_pUb1 by Akt_P2: dnabound_Foxo1_Pa0_Pd0_Pe1_pUb1 [dnabound] => dnabound_Foxo1_Pa1_Pd0_Pe1_pUb1 [dnabound]
   modifiers: Akt_P2 [cytoplasm] (raises the rate), dnabound_Foxo1_Pa0_Pd0_Pe1_pUb1 [dnabound]
   rate = dnabound * function_137(Akt_P2, cytoplasm, dnabound, dnabound_Foxo1_Pa0_Pd0_Pe1_pUb1, kkin)
   with kkin = 0.0003
138. conversion of cytoplasm_Foxo1_Pa0_Pd1_Pe0_pUb0 to cytoplasm_Foxo1_Pa1_Pd1_Pe0_pUb0 by Akt_P2: cytoplasm_Foxo1_Pa0_Pd1_Pe0_pUb0 [cytoplasm] => cytoplasm_Foxo1_Pa1_Pd1_Pe0_pUb0 [cytoplasm]
   modifiers: Akt_P2 [cytoplasm] (raises the rate), cytoplasm_Foxo1_Pa0_Pd1_Pe0_pUb0 [cytoplasm]
   rate = cytoplasm * function_138(Akt_P2, cytoplasm, cytoplasm_Foxo1_Pa0_Pd1_Pe0_pUb0, kkin)
   with kkin = 0.0003
139. conversion of nucleus_Foxo1_Pa0_Pd1_Pe0_pUb0 to nucleus_Foxo1_Pa1_Pd1_Pe0_pUb0 by Akt_P2: nucleus_Foxo1_Pa0_Pd1_Pe0_pUb0 [nucleus] => nucleus_Foxo1_Pa1_Pd1_Pe0_pUb0 [nucleus]
   modifiers: Akt_P2 [cytoplasm] (raises the rate), nucleus_Foxo1_Pa0_Pd1_Pe0_pUb0 [nucleus]
   rate = nucleus * function_139(Akt_P2, cytoplasm, kkin, nucleus, nucleus_Foxo1_Pa0_Pd1_Pe0_pUb0)
   with kkin = 0.0003
140. conversion of dnabound_Foxo1_Pa0_Pd1_Pe0_pUb0 to dnabound_Foxo1_Pa1_Pd1_Pe0_pUb0 by Akt_P2: dnabound_Foxo1_Pa0_Pd1_Pe0_pUb0 [dnabound] => dnabound_Foxo1_Pa1_Pd1_Pe0_pUb0 [dnabound]
   modifiers: Akt_P2 [cytoplasm] (raises the rate), dnabound_Foxo1_Pa0_Pd1_Pe0_pUb0 [dnabound]
   rate = dnabound * function_140(Akt_P2, cytoplasm, dnabound, dnabound_Foxo1_Pa0_Pd1_Pe0_pUb0, kkin)
   with kkin = 0.0003
141. conversion of cytoplasm_Foxo1_Pa0_Pd1_Pe0_pUb1 to cytoplasm_Foxo1_Pa1_Pd1_Pe0_pUb1 by Akt_P2: cytoplasm_Foxo1_Pa0_Pd1_Pe0_pUb1 [cytoplasm] => cytoplasm_Foxo1_Pa1_Pd1_Pe0_pUb1 [cytoplasm]
   modifiers: Akt_P2 [cytoplasm] (raises the rate), cytoplasm_Foxo1_Pa0_Pd1_Pe0_pUb1 [cytoplasm]
   rate = cytoplasm * function_141(Akt_P2, cytoplasm, cytoplasm_Foxo1_Pa0_Pd1_Pe0_pUb1, kkin)
   with kkin = 0.0003
142. conversion of nucleus_Foxo1_Pa0_Pd1_Pe0_pUb1 to nucleus_Foxo1_Pa1_Pd1_Pe0_pUb1 by Akt_P2: nucleus_Foxo1_Pa0_Pd1_Pe0_pUb1 [nucleus] => nucleus_Foxo1_Pa1_Pd1_Pe0_pUb1 [nucleus]
   modifiers: Akt_P2 [cytoplasm] (raises the rate), nucleus_Foxo1_Pa0_Pd1_Pe0_pUb1 [nucleus]
   rate = nucleus * function_142(Akt_P2, cytoplasm, kkin, nucleus, nucleus_Foxo1_Pa0_Pd1_Pe0_pUb1)
   with kkin = 0.0003
143. conversion of dnabound_Foxo1_Pa0_Pd1_Pe0_pUb1 to dnabound_Foxo1_Pa1_Pd1_Pe0_pUb1 by Akt_P2: dnabound_Foxo1_Pa0_Pd1_Pe0_pUb1 [dnabound] => dnabound_Foxo1_Pa1_Pd1_Pe0_pUb1 [dnabound]
   modifiers: Akt_P2 [cytoplasm] (raises the rate), dnabound_Foxo1_Pa0_Pd1_Pe0_pUb1 [dnabound]
   rate = dnabound * function_143(Akt_P2, cytoplasm, dnabound, dnabound_Foxo1_Pa0_Pd1_Pe0_pUb1, kkin)
   with kkin = 0.0003
144. conversion of cytoplasm_Foxo1_Pa0_Pd1_Pe1_pUb0 to cytoplasm_Foxo1_Pa1_Pd1_Pe1_pUb0 by Akt_P2: cytoplasm_Foxo1_Pa0_Pd1_Pe1_pUb0 [cytoplasm] => cytoplasm_Foxo1_Pa1_Pd1_Pe1_pUb0 [cytoplasm]
   modifiers: Akt_P2 [cytoplasm] (raises the rate), cytoplasm_Foxo1_Pa0_Pd1_Pe1_pUb0 [cytoplasm]
   rate = cytoplasm * function_144(Akt_P2, cytoplasm, cytoplasm_Foxo1_Pa0_Pd1_Pe1_pUb0, kkin)
   with kkin = 0.0003
145. conversion of nucleus_Foxo1_Pa0_Pd1_Pe1_pUb0 to nucleus_Foxo1_Pa1_Pd1_Pe1_pUb0 by Akt_P2: nucleus_Foxo1_Pa0_Pd1_Pe1_pUb0 [nucleus] => nucleus_Foxo1_Pa1_Pd1_Pe1_pUb0 [nucleus]
   modifiers: Akt_P2 [cytoplasm] (raises the rate), nucleus_Foxo1_Pa0_Pd1_Pe1_pUb0 [nucleus]
   rate = nucleus * function_145(Akt_P2, cytoplasm, kkin, nucleus, nucleus_Foxo1_Pa0_Pd1_Pe1_pUb0)
   with kkin = 0.0003
146. conversion of dnabound_Foxo1_Pa0_Pd1_Pe1_pUb0 to dnabound_Foxo1_Pa1_Pd1_Pe1_pUb0 by Akt_P2: dnabound_Foxo1_Pa0_Pd1_Pe1_pUb0 [dnabound] => dnabound_Foxo1_Pa1_Pd1_Pe1_pUb0 [dnabound]
   modifiers: Akt_P2 [cytoplasm] (raises the rate), dnabound_Foxo1_Pa0_Pd1_Pe1_pUb0 [dnabound]
   rate = dnabound * function_146(Akt_P2, cytoplasm, dnabound, dnabound_Foxo1_Pa0_Pd1_Pe1_pUb0, kkin)
   with kkin = 0.0003
147. conversion of cytoplasm_Foxo1_Pa0_Pd1_Pe1_pUb1 to cytoplasm_Foxo1_Pa1_Pd1_Pe1_pUb1 by Akt_P2: cytoplasm_Foxo1_Pa0_Pd1_Pe1_pUb1 [cytoplasm] => cytoplasm_Foxo1_Pa1_Pd1_Pe1_pUb1 [cytoplasm]
   modifiers: Akt_P2 [cytoplasm] (raises the rate), cytoplasm_Foxo1_Pa0_Pd1_Pe1_pUb1 [cytoplasm]
   rate = cytoplasm * function_147(Akt_P2, cytoplasm, cytoplasm_Foxo1_Pa0_Pd1_Pe1_pUb1, kkin)
   with kkin = 0.0003
148. conversion of nucleus_Foxo1_Pa0_Pd1_Pe1_pUb1 to nucleus_Foxo1_Pa1_Pd1_Pe1_pUb1 by Akt_P2: nucleus_Foxo1_Pa0_Pd1_Pe1_pUb1 [nucleus] => nucleus_Foxo1_Pa1_Pd1_Pe1_pUb1 [nucleus]
   modifiers: Akt_P2 [cytoplasm] (raises the rate), nucleus_Foxo1_Pa0_Pd1_Pe1_pUb1 [nucleus]
   rate = nucleus * function_148(Akt_P2, cytoplasm, kkin, nucleus, nucleus_Foxo1_Pa0_Pd1_Pe1_pUb1)
   with kkin = 0.0003